EC 2.5.1.10, (2E,6E)-farnesyl diphosphate synthase (SABIO-RK enzyme)
Other names: geranyl-diphosphate:isopentenyl-diphosphate geranyltranstransferase; farnesyl-diphosphate synthase; geranyl transferase I; prenyltransferase; farnesyl pyrophosphate synthetase; farnesylpyrophosphate synthetase; geranyltranstransferase
Class: Transferases > Transferring alkyl or aryl groups, other than methyl groups > Transferring alkyl or aryl groups, other than methyl groups

Reactions measured:
- Dimethylallyl diphosphate + Isopentenyl diphosphate <-> Diphosphate + Geranyl diphosphate
- Isopentenyl diphosphate + Geranyl diphosphate <-> Diphosphate + trans,trans-Farnesyl diphosphate
- Dimethylallyl diphosphate + 2 Isopentenyl diphosphate <-> 2 Diphosphate + trans,trans-Farnesyl diphosphate